Type 2A phosphatase activator TIP41 (TIP41, YPR040W, UniProt Q12199); also called PP2A phosphatase activator TIP41, TAP42-interacting protein 1

Organism: Saccharomyces cerevisiae S288C
General function: signal transduction
Specific function: Involved in negative regulation of the TOR signaling pathway in response to type of available nitrogen source. Indirectly activates the PP2A phosphatase SIT4 via interaction with its suppressor TAP42. This interaction is enhanced under nitrogen limitation conditions. Also has a role in regulation of NPR1 in response to nitrogen limitation.

Pathways:
TOR signalling pathway: Rapamycin based repression (PW002514)

Gene Ontology:
Function: signal transduction; nucleus; cytoplasm; negative regulation of signal transduction